Compound: Ipecoside aglycone
KEGG compound C22694

## Properties
* Formula: C21H25NO7
* Exact mass: 403.1631
* Mol weight: 403.42

## Reactions
* Ipecoside + H2O <=> Ipecoside aglycone + D-Glucose (R13191, EC 3.2.1.220)

## Pathways
* Isoquinoline alkaloid biosynthesis (map00950)

## Cross-references
* PubChem: 497620049
